Reaction: ADP-alpha-D-glucose + 1-4-alpha-D-Glucan = ADP + Alpha-Amyloses
Not balanced or not checked.
Compounds:
- ADP-alpha-D-glucose (MNXM1105977; chebi:57498), C16H23N5O15P2, charge -2, SMILES NC1=NC=NC2=C1N=CN2[C@@H]1O[C@H](COP(=O)([O-])OP(=O)([O-])O[C@H]2O[C@H](CO)[C@@H](O)[C@H](O)[C@H]2O)[C@@H](O)[C@H]1O
- 1-4-alpha-D-Glucan (MNXM733516; seedM:cpd21754), C24H40O21*2, charge 0, SMILES [*]O[C@H]1O[C@H](CO)[C@@H](O[C@H]2O[C@H](CO)[C@@H](O[C@H]3O[C@H](CO)[C@@H](O[C@H]4O[C@H](CO)[C@@H](O[*])[C@H](O)[C@H]4O)[C@H](O)[C@H]3O)[C@H](O)[C@H]2O)[C@H](O)[C@H]1O
- ADP (MNXM40333; chebi:456216), C10H12N5O10P2, charge -3, SMILES NC1=NC=NC2=C1N=CN2[C@@H]1O[C@H](COP(=O)([O-])OP(=O)([O-])[O-])[C@@H](O)[C@H]1O
- Alpha-Amyloses (MNXM744293; seedM:cpd36779), C16H28O10*2, charge 0, SMILES [*]CC1C(CO)OC(COCC2C(CO)OC(CO[*])C(O)C2O)C(O)C1O

The same reaction in each source database:
- ModelSEED: ADPglucose + 1-4-alpha-D-Glucan = ADP + Alpha-Amyloses

Names: NDP-glucose--starch glucosyltransferase
EC numbers: 2.4.1.242 (NDP-glucose--starch glucosyltransferase)
Source identifiers: ModelSEED rxn41005
MetaNetX MNXR183800
